Automatic matches of the figure's words to Homo sapiens gene names (unchecked): PTPN5, DUOXA1, MPEG1, FBXO3, ATP8A2, DOCK11, DECR1

Caption: Quantitative heterologous pathway design algorithm (QHEPath) and the synthesis pathway of spermidine. a) Schematic for the algorithm QHEPath. b) The yield of the native spermidine synthesis pathway P0 and multiple pathways P1–P4 with higher yields than P0 were obtained by the introduction of heterologous reactions using E. coli as the chassis. c) The native biosynthetic pathway P0 of spermidine and pathway P2 with a higher yield achieved by the introduction of two heterologous reactions. Black arrows represent native reactions and red arrows represent heterologous reactions. The numbers on the pathway diagram represent reaction flux. pyr, pyruvate; accoa, acetyl‐CoA; oaa, oxaloacetate; akg, 2‐oxoglutarate; glu, L‐glutamate; acglu, N‐acetyl‐L‐glutamate; orn, ornithine; ptrc, putrescine; met, L‐methionine; amet, S‐adenosyl‐L‐methionine; ametam, S‐adenosylmethioninamine; 5mta, 5‐methylthioadenosine; 5mtr, 5‐methylthio‐D‐ribose; ade, adenine; asp, L‐Aspartate; 4pasp, 4‐phospho‐L‐aspartate; aspsa, L‐aspartate 4‐semialdehyde; cspmd, carboxyspermidine
Paper: Unveiling Metabolic Engineering Strategies by Quantitative Heterologous Pathway Design. Fan Wei, et al. Adv Sci (Weinh). 2024 Dec;11(45). PMC11615770, F2
Pathway figure: Quantitative heterologous pathway design algorithm (QHEPath) and the synthesis pathway of spermidine
